The STAT3 pathway and therapeutic targets
The STAT3 pathway as a therapeutic target in head and neck cancer: Barriers and innovations. Jessica L. Geiger, et al. Oral Oncol. ;56:84-92. PMC5590227, F1

Schematic of the STAT3 pathway and therapeutic targets. (1) Cytokines and growth factors, such as IL-6 and EGF, bind to receptors to activate phosphorylation and cell signaling. Curcumin inhibits cell surface signaling, (2) STAT3 molecules are activated by phosphorylation of a tyrosine residue by activated RTKs, such as EGFR, or intracellular NRTKs like JAK or Src. Inactivation by dephosphorylation occurs by PTPRs. Targeted therapies, including the JAK1/2 inhibitor ruxolitinib, inhibit these pathways. (3) Spontaneous dimerization of two phosphorylated STAT3 molecules occurs via the reciprocal phosphotyrosine-SH2 interactions, and the homodimer translocates to the nucleus. Golotimod, an immunomodulating peptide, inhibits homodimerization of STAT3 molecules in the cytoplasm. (4) pSTAT3 homodimer binds to consensus sequences on the promotor regions of target genes. STAT3 decoy molecules are under development to target this step in the STAT3 transcription pathway. (5) The resultant transcripts are translated into pro-proliferative, pro-survival oncogenic proteins. (6) AZD9150 is an antisense oligonucleotide that inhibits the translation of STAT3 mRNA.

Possible Homo sapiens genes, matched automatically to the figure's text: STAT3, EGI, EGF, EGFR, SRC, CCND1, MYC, PTPRS
